Organism: Escherichia coli K-12 MG1655
EC: 3.6.1.45, 3.1.3.5
Location: Periplasm.
General function: Involved in hydrolase activity
Specific function: Degradation of external UDP-glucose to uridine monophosphate and glucose-1-phosphate, which can then be used by the cell

## Reactions
Water + Inosinic acid => Inosine + Phosphate (PMID 21988831)
dCMP + Water => Deoxycytidine + Phosphate (PMID 21988831)
dUMP + Water => Deoxyuridine + Phosphate (PMID 21988831)
DIMP + Water => Deoxyinosine + Phosphate (PMID 21988831)
5'-Ribonucleotide + Water <=> Ribonucleoside + Phosphate
a ribonucleoside monophosphate + Water => a ribonucleoside + Phosphate
a UDP-sugar + Water => Uridine 5'-monophosphate + an α-D-aldose-1-phosphate + Hydrogen ion
A 5'-ribonucleotide + Water => a ribonucleoside + Inorganic phosphate
UDP-sugar + Water => Uridine 5'-monophosphate + alpha-D-aldose 1-phosphate

## Metabolites
2'-Deoxyguanosine 5'-monophosphate; 5-Thymidylic acid; Adenosine; Adenosine monophosphate; Cytidine; Cytidine monophosphate; D-Glucuronate 1-phosphate; dCMP; Deoxyadenosine; Deoxyadenosine monophosphate; Deoxycytidine; Deoxyguanosine; Deoxyinosine; Deoxyuridine; DIMP; dUMP; Galactose 1-phosphate; Glucose 1-phosphate; Guanosine; Guanosine monophosphate; Hydrogen ion; Inorganic phosphate; Inosine; Inosinic acid; N-Acetyl-D-galactosamine 1-phosphate; N-Acetyl-glucosamine 1-phosphate; Nicotinamide riboside; Nicotinamide ribotide; NMN; Phosphate; Thymidine; UDP-Glucose; UDP-Glucuronic acid; Uridine; Uridine 5'-monophosphate; Uridine diphosphate glucuronic acid; Uridine diphosphate-N-acetylglucosamine; Uridine diphosphategalactose; Water; Xanthosine; Xanthylic acid

## Gene Ontology
Function: binding; catalytic activity; cation binding; hydrolase activity; hydrolase activity, acting on ester bonds; ion binding; metal ion binding; nucleotide binding
Process: cellular nitrogen compound metabolic process; metabolic process; nitrogen compound metabolic process; nucleobase, nucleoside and nucleotide metabolic process; nucleobase, nucleoside, nucleotide and nucleic acid metabolic process; nucleoside phosphate metabolic process; nucleotide catabolic process; nucleotide metabolic process

## References
PMID 9278503, PMID 3012467, PMID 16738553, PMID 10331872, PMID 11491294, PMID 11491293, PMID 9298646

Protein: Protein ushA (ushA, b0480, UniProt P07024); also called UDP-sugar hydrolase, UDP-sugar diphosphatase, UDP-sugar pyrophosphatase, 5'-nucleotidase, 5'-NT